BBC3: innate immunity interactions
Curated in InnateDB. Organism: Homo sapiens.

- BBC3 interacts with NFKB2 (physical association; BBC3 dna). chromatin immunoprecipitation assays, fibroblast, foreskin fibroblast cell line, PMID 16990795
- Complex of 3 interactors (physical association; BBC3 dna). chromatin immunoprecipitation assays, epithelial cell, osteosarcoma cell line, PMID 16990795
- EGR1 interacts with BBC3 (physical association; BBC3 dna). chromatin immunoprecipitation assay, prostate cancer cell line, PMID 19032775
- RELA interacts with BBC3 (physical association; BBC3 dna). chromatin immunoprecipitation assay, epithelial cell, breast adenocarcinoma cell line, PMID 26220208
- TP53 interacts with BBC3 (physical association; BBC3 dna). chromatin immunoprecipitation assays, epithelial cell, osteosarcoma cell line, PMID 16990795; unspecified method, PMID 11572983; chromatin immunoprecipitation assay, epithelial cell, glioblastoma cell line, PMID 18443131; chromatin immunoprecipitation assay, hepatocyte, hepatoma cell line, PMID 19901969; chromatin immunoprecipitation assay, epithelial cell, breast adenocarcinoma cell line, PMID 26220208